Kyoto Encyclopedia of Genes and Genomes (KEGG) pathway analysis of differentially expressed genes (DEGs) related to plant hormones and signal transduction at 6 and 24 h post acetoin treatment
Acetoin Promotes Plant Growth and Alleviates Saline Stress by Activating Metabolic Pathways in Lettuce Seedlings. Chaowei Zhou, et al. Plants (Basel). 2024 Dec;13(23). PMC11644064, F4

Kyoto Encyclopedia of Genes and Genomes (KEGG) pathway analysis of differentially expressed genes (DEGs) related to plant hormones and signal transduction at 6 and 24 h post acetoin treatment. (A) KEGG pathway analysis of DEGs related to plant hormones and signal transduction at 6 h. (B) and at 24 h. Red and green indicate up- and downregulated genes, respectively and the numbers on the left represent the differential expression of genes. ABA represents abscisic acid; PYR/PYL, PP2C, SnRK2, ABF, ETR, CTR1, EIN2, EIN3, and ERF1/2 represent the genes encoding abscisic acid receptor PYR/PYL family, protein phosphatases 2C, SNF1-related type 2 protein kinase, ABA-response element binding factors, ethylene receptor, serine/threonine-protein kinase CTR1, ethylene-insensitive protein 2, ethylene-insensitive protein 3, and ethylene-responsive transcription factor 1/2, respectively

Candidate Homo sapiens genes, from OCR of the figure and alias matching: SFRP4, CALCR, SLC31A1, CCDC174, EBF1, EBF2, ZFP36L1, ETF1, TFAP2C, ZFP36L2, PPM1A, PPP2CA
